# Ustalic acid
KEGG compound C19979

## Properties
  Formula: C19H14O6
  Exact mass: 338.0790
  Mol weight: 338.31

## Classification
  Natural toxins > Fungal toxins > Mushroom toxins > Others

## Cross-references
  PubChem: 135626445
